amicoumacin kinase
KEGG ortholog K23983
Symbol: amiN
EC: 2.7.1.230

Functional classification
  KEGG Orthology (KO) > Not Included in Pathway or Brite > Unclassified: metabolism > Enzymes with EC numbers
  Enzymes > 2. Transferases > 2.7  Transferring phosphorus-containing groups > 2.7.1  Phosphotransferases with an alcohol group as acceptor > 2.7.1.230  amicoumacin kinase

Genes in model organisms
  Bacillus subtilis subsp. subtilis 168: yerI

Cross-references
  COG: COG2334

References
  Terekhov SS et al. Ultrahigh-throughput functional profiling of microbiota communities. Proc Natl Acad Sci U S A 115:9551-9556 (2018) doi:10.1073/pnas.1811250115
  Terekhov SS et al. A kinase bioscavenger provides antibiotic resistance by extremely tight substrate binding. Sci Adv 6:eaaz9861 (2020) doi:10.1126/sciadv.aaz9861
